Mrm3 (MGI:MGI:1914640)
Organism: Mus musculus
Type: Gene Ontology causal activity model

Other statements:
- Mrm3 (located in mitochondrion) [PMID 18614015]